fatty acid biosynthesis initiation I

Organism: Arabidopsis thaliana
Source: AraCyc 15.0

Steps:
1. ATP + acetyl-CoA + hydrogencarbonate => H+ + malonyl-CoA + phosphate + ADP (EC 6.4.1.2; ACETYL-COA-CARBOXYLTRANSFER-RXN)
   enzyme: acetyl-CoA carboxylase, encoded by AT1G36180.1, AT1G52670.1, AT3G15690.2, AT1G36160.1, AT5G15530.1; evidence: computational
   enzyme: acetyl-CoA carboxylase, encoded by ATCG00500.1 + AT2G38040.1 + AT5G35360.3 + AT5G16390.1; located in plastid; evidence: experimental, PMID 15215578, 11299381, 10677432. Note: Plants generally have two isoforms of acetyl-CoA carboxylase, the heteromeric form and the homomeric form. The heteromeric form is plastid-localized and involves in fatty acid biosynthesis. It has 4 subunits: biotin carboxyl carrier protein (BCCP), biotin carboxylase, α subunit of carboxyltransferase, and β subunit of carboxyltransferase. The β subunit of carboxyltransferase is encoded by the chloroplast genome, whereas the other three subunits are encoded by the nuclear genome. In Arabidopsis, BCCP is encoded by two genes, BCCP1 (CAC1) and BCCP2[PMID 11299381], whereas the other three subunits are each encoded by a single gene[PMID 10677432]. The function of the BCCP2 gene seems to be redundant and not essential for fatty acid biosynthesis.
2. a soluble [acyl-carrier protein] + malonyl-CoA => a malonyl-[acp] + coenzyme A (EC 2.3.1.86, 2.3.1.85, 2.3.1.39; MALONYL-COA-ACP-TRANSACYL-RXN)
   enzyme: [acyl-carrier-protein] S-malonyltransferase, encoded by AT2G30200.1; evidence: computational
3. acetyl-CoA + a malonyl-[acp] + H+ => an acetoacetyl-[acp] + coenzyme A + CO2 (EC 2.3.1.180; 2.3.1.180-RXN)
   enzyme: β-ketoacyl-acyl-carrier-protein synthase III, encoded by AT1G62640.1; evidence: computational

Genes (11): ACC2, AT1G52670, AT3G15690, ACC1, accD, CAC3, CAC2, CAC1, BCCP2, EMB3147, KAS III

Identifier: PWY-4381
Synonyms: de novo fatty acid biosynthesis, initial reactions
Pathway class: Fatty Acid Biosynthesis
Linked pathways: acetyl-CoA -> pyruvate decarboxylation to acetyl CoA
Evidence: experimental
References: PMID 15215578, 12624762, 1328217, 14660674, 12781773

Summary:
Fatty acid biosynthesis in plants mainly occurs in plastids, although mitochondrion is also capable to synthesize fatty acids[PMID 14660674]. The active sites for fatty acid biosynthesis are photosynthetic leaf mesophyll cells, seeds, and oil-accumulating fruits. In plants, the initial condensation of an acetyl group and a malonyl group to give rise to acetoacetyl-ACP is carried out by the condensing enzyme beta-ketoacyl-ACP synthase III. The enzyme specifically uses the substrates acetyl-CoA and malonyl-ACP. There is no evidence for the existence, or physiological significance if exists, of a bacterial version of the initial condensation reaction, which utilizes acetyl-ACP and malonyl-ACP[PMID 12624762]. 

Acetyl-CoA carboxylase is the controlling point for the flux of carbon into lipids. It is a biotin-containing multi-enzyme complex with two activities, biotin carboxylase and carboxyl transferase, catalyzing two half reactions condensing HCO3- with acetyl-CoA to yield malonyl-CoA: 1) BCCP + HCO3- + ATP = BCCP-CO2- + ADP + Pi (biotin carboxylase) 2) BCCP-CO2- + acetyl-CoA = BCCP + malonyl-CoA (carboxyl transferase)

Plants generally have two isoforms of acetyl-CoA carboxylase, the heteromeric form and the homomeric form[PMID 12781773]. The heteromeric form is plastid-localized and involves in fatty acid biosynthesis. The homomeric form is cytosolic and involves in very-long-chain fatty acid biosynthesis and synthesis of flavonoids.
